Possible Homo sapiens genes, matched automatically to the figure's text: OXT, TET1, TDG

Caption: Proposed model of the regulation of the role of β-catenin in anticancer drug (5-FU or OXT)-resistance by TDG and TET1. Exposure to 5-FU or OXT led to elevated intracellular ROS levels in resistant cells. ROS accumulation upregulated the expression of DNA demethylases TDG and TET1. These enzymes cooperatively bind to CpG-rich regions within the β-catenin promoter, particularly at demethylated sites, thereby enhancing transcription of β-catenin. Elevated β-catenin expression activated downstream signaling pathways that promoted cell survival, inhibited apoptosis, and maintained chemoresistance against 5-FU and OXT. This model highlighted the ROS–TDG/TET1–β-catenin axis as a key epigenetic regulatory pathway contributing to colorectal cancer chemoresistance, suggesting TDG/TET1 as potential therapeutic targets for overcoming drug resistance. 5-Fluorouracil (5-FU); Oxaliplatin (OXT); Thymine DNA glycosylase (TDG); ten-eleven translocation 1 (TET1); Reactive oxygen species (ROS)
Paper: Involvement of the DNA Demethylase Thymine DNA Glycosylase in Anticancer Drug Resistance. Kyoung Ah Kang, et al. Biomol Ther (Seoul). 2025 Nov 1;33(6). PMC12580638, F5
Pathway figure: Proposed model of the regulation of the role of Beta-catenin in anticancer drug (5-FU or OXT)-resistance by TDG and TET1
